Esc in cancer cells was revealed to be related to apoptosis, which is governed by the mitochondrial pathway, ER stress and ferritinophagy
Therapeutic potential of esculetin in various cancer types (Review). Mengying Liu, et al. Oncol Lett. 2024 Jul;28(1). PMC11106741, F1

The role of Esc in cancer cells was revealed to be related to apoptosis, which is governed by the mitochondrial pathway, ER stress and ferritinophagy. Esc induces mitochondrial apoptosis by stimulating cyt C release, activating caspase-3 and caspase-9 and enhancing ROS generation across various cell lines. ROS further modulate the mitochondrial membrane potential and amplify pro-apoptotic molecules in the cytosol. ER stress, which is vital for cellular processes, responds to Esc by increasing mitochondrial Ca2+ levels in cancer cells. ER stress activates the UPR, activating signaling molecules (such as PERK, IRE1 and ATF6) and transcription factors (such as XBP1 and CHOP) that regulate UPR genes and trigger ER stress-induced apoptosis, particularly caspase-12 activation. Esc elevates ROS levels, suppresses antioxidants and downregulates NFE2L2, fostering ferroptosis in liver cancer cells by promoting NCOA4/LC3II/FTH1-mediated ferritinophagy. Esc-induced ferritinophagy enhances intracellular iron levels and inhibits liver cancer cell proliferation. Esc, Esculetin; ER, endoplasmic reticulum; ROS, reactive oxygen species; UPR, unfolded protein response; IRE1, inositol-requiring enzyme 1; ATF6, activating transcription factor 6; NCOA4, nuclear receptor coactivator 4; FTH1, ferritin heavy chain 1; GSH, glutathione; GPX4, glutathione peroxidase 4; HO-1, heme oxygenase-1; GRP-78, glucose regulatory protein 78; XBP1, X-box binding protein 1; p-, phosphorylated; cyt C, cytochrome c; NFE2L2, NFE2-like BZIP transcription factor 2; Sp1/2, specificity protein 1/2

Possible Homo sapiens genes, matched automatically to the figure's text: NFE2L2, GPX4, FTH1, XBP1, ATF6, SP2, SP1
